Reaction: hydroxyacetone (MNXM1744) + NADP(+) (MNXM5) + H2O (WATER) = H(+) (MNXM1) + acetone (MNXM398) + O2 (MNXM735438) + NADPH (MNXM738702)
Mass and charge balanced.

The same reaction in each source database:
- BiGG: Acetol cytosol + H2O H2O + Nicotinamide adenine dinucleotide phosphate = H+ + Nicotinamide adenine dinucleotide phosphate - reduced + O2 O2 + Acetone
- VMH: O2 + h + Nicotinamide adenine dinucleotide phosphate - reduced + acetone => Water + Nicotinamide adenine dinucleotide phosphate + hydroxyacetone

Names: Acetone monooxygenase

Source identifiers: BiGG ACTNMO, VMH ACTNMO
MetaNetX MNXR95423
